Relations of Homo sapiens LAP3 in Comparative Toxicogenomics Database, through Pathway Commons
This database curates links between chemicals and genes. Its gene-to-gene pairs are inferred by rule, often only because both genes are linked to the same chemical, so the cited papers may not show a direct effect.

LAP3 has its expression controlled by FGF2 [PMID 37664457]; IFNA1 [PMID 20370541]; IFNA13 [PMID 20370541].
LAP3 has its state changed by AQP7 [PMID 11972053, 32406909]; AQP9 [PMID 11972053, 19341753, 32406909]; AS3MT [PMID 28537708, 32406909]; CTSL [PMID 23968587, 32406909]; GSTO1 [PMID 16930657, 32406909]; PNP [PMID 12928150, 19248796, 32406909]; SLCO1B1 [PMID 16479312, 32406909].
LAP3 is affected by Arsenic Trioxide [PMID 19364129]; Bisphenol B [PMID 34186270]; CGP 52608 [PMID 28238834]; FR900359 [PMID 37730182]; acrylamide [PMID 32763439]; aflatoxin B1 [PMID 27153756]; all-trans-retinoic acid [PMID 30248606, 33167477]; aristolochic acid A [PMID 33212167]; arsenite(3-) [PMID 32406909]; atrazine [PMID 22378314]; bisphenol A [PMID 31601247, 37567409]; cadmium atom [PMID 33040242, 35301059]; dicrotophos [PMID 28302478]; ivermectin [PMID 32959892]; lead(0) [PMID 28903495]; lipopolysaccharide [PMID 30501627]; nickel atom [PMID 24768652, 25583101]; paracetamol [PMID 21420995, 25704631, 29067470]; perfluorooctanoic acid [PMID 26879310]; quercetin [PMID 21632981]; sunitinib [PMID 31533062]; valproic acid [PMID 23179753]; zidovudine [PMID 20370541].
LAP3 is in a complex with G3BP1; RORA.